Organism: Homo sapiens
Source: CORUM
Purification: coimmunoprecipitation
Reference: PMID 1694173

Subunits (3):
- ITGAV (integrin subunit alpha V): Integrin alpha-V
- ITGB5 (integrin subunit beta 5): Integrin beta-5
- VTN (vitronectin): Vitronectin

Complex: ITGB5-ITGAV-VTN complex
In purified form, alpha(v)-beta5 preferentially binds to vitronectin.
Synonyms: integrin complex
Functions: protein binding; cell adhesion
